# The Vitamin 13 Copper metal-Organic Contraceptive (VB13-COC) Family (TC 1.D.268)

Transporter Classification Database family. Class 1: Channels/Pores; subclass 1.D: Non-Ribosomally Synthesized Channels.

The Vitamin 13 Copper metal-Organic Contraceptive (VB13-COC) Family Vitamin 13 copper metal-organic framework (VB13 Cu-MOF) was designed and developed as a bioactive material for female non-hormonal contraceptives. As a new source of copper ions, VB13 Cu-MOF demonstrated a controlled release of copper ions, effectively targeting and inducing trophoblast cell death to achieve high contraceptive efficacy in a rat model at low dosage, without causing adverse effects in vitro or in vivo. Moreover, VB13 can increase the histocompatibility of Cu-MOF to normal cells. VB13 Cu-MOF was employed to validate a novel contraceptive mechanism targeting trophoblast cells to interrupt the pregnancy process 5-8 days after mating (Su et al. 2025).